Top overlapped pathways for non-users (top) and users (bottom) of oral contraceptives.Notes: Hexagon shaped are genes
Stratified Pathway Analysis to Identify Gene Sets Associated with Oral Contraceptive Use and Breast Cancer. Herbert Pang, et al. Cancer Inform. 2014;13(Suppl 4):73-78. PMC4263464, F1

Top overlapped pathways for non-users (top) and users (bottom) of oral contraceptives.Notes: Hexagon shaped are genes. Dark red as most important, white as least important.

Text mining of the figure suggests these Homo sapiens genes: ARPC4, ESR2, ESR1, DIAPH1, MYLK, CREBBP, CDK2, PPP1R12B, ARPC1B, ROCK1, PELP1, CDK5, SFN, PEPE, SMURF2, TRIM25, CCNB2, MKRN2, ACTR2, MAPK1, CDK6, CDK4, CDK3, ARHGAP6, IL6, CFL1, GSN, BAIAP2, ERBB3, TP53, ERBB2, YIPF2, RHOA, ARHGEF1, ID1, BCL2L1, GRIP1, GRB2, SOCS1, IRS1, PPIA, SOCS3, IL6ST, JUN, CRKL, EGFR, ELK1, PTPRT, MYC, MAGEA4, SYK, BCL2, MAP2K7, JAK2, CSNK2A1, CEBPB, PTPN6, MAP2K6, CFLAR, PRKCD, PRKCA, NFKB1, PRKCH, DAXX, MAP2K4, CDK8, RAF1, IKBKB
